EGFR signaling and NHEJ
Epidermal Growth Factor Receptor in Glioma: Signal Transduction, Neuropathology, Imaging, and Radioresistance. Kimmo J Hatanpaa, et al. Neoplasia. 2010 Sep;12(9):675-684. PMC2933688, F3

EGFR signaling and NHEJ. The binding of EGF or TGFα to EGFR activates the following pathways: (1) PI3K-Akt-1 pathway, (2) Ras/RAF/MAPK/extracellular signal-regulated (ERK) pathway, and (3) signal transducer and activation of transcription (STAT) pathway (only the PI3K-Akt-1 pathway is shown for simplicity). EGFRvIII, a common deletion mutant that lacks the ligand-binding extracellular domain, is constitutively active and signals preferentially through the PI3K-Akt-1 pathway. In this pathway, activated PI3K phosphorylates phosphatidylinositol-4,5-biphosphate (PIP2) generating phosphatidylinositol-3,4,5-triphosphate (PIP3). PIP3 anchors Akt-1 to the plasma membrane, where it is phosphorylated by mammalian target of rapamycin complex 2 (mTORC2) and 3-phosphoinositide-dependent kinase 1 (PDK1). Activated Akt-1 phosphorylates a variety of downstream targets that enhance proliferation and inhibit cell death. The PTEN tumor suppressor negatively regulates PI3K-Akt-1 signaling by reversing PIP3 back to PIP2. Two models have been proposed to explain the connection between EGFR and NHEJ. In one scenario, wtEGFR translocates into the nucleus in response to IR, interacts with DNA-PKcs (DNA-dependent protein kinase, catalytic subunit), and stimulates its DNA repair activity (I). In another scenario, Akt-1 translocates into the nucleus in response to IR and interacts with DNA-PKcs (II). Phosphorylation of Akt-1 by DNA-PKcs promotes survival (curved arrow) and we hypothesize that reciprocal phosphorylation of DNA-PKcs by Akt-1 might promote DSB repair through NHEJ.

Possible Homo sapiens genes, matched automatically to the figure's text: EGF, TGFA, EGFR, PTEN, PDK1
